CNBD1 (Homo sapiens): relations recorded in Comparative Toxicogenomics Database
Gene-to-gene relations here were derived automatically, often by joining two papers through a shared chemical. They need not mean that one gene acts on the other.

CNBD1 is affected by (+)-catechin [PMID 24763279]; CGP 52608 [PMID 28238834]; aflatoxin B1 [PMID 30157460]; benzo[a]pyrene [PMID 27901495]; benzo[e]pyrene [PMID 30157460]; bisphenol A [PMID 29275510]; methapyrilene [PMID 30157460]; perfluorononanoic acid [PMID 25812627]; perfluorooctane-1-sulfonic acid [PMID 25812627]; perfluorooctanoic acid [PMID 25812627]; valproic acid [PMID 29154799].
CNBD1 is in a complex with RORA.